Organism: Homo sapiens
EC: 2.3.1.199
Specific function: Condensing enzyme that catalyzes the synthesis of saturated and monounsaturated fatty acids. Highest activity toward C16:0 acyl-CoAs.

## Reactions
A very-long-chain acyl-CoA+Malonyl-CoA = Coenzyme A+a very-long-chain 3-oxoacyl-CoA+CO(2) (experimental data)
reaction R07758 (experimental data)
Hexadecanoyl-[acp] + Malonyl-[acyl-carrier protein] = 3-Oxostearoyl-[acp] + Acyl-carrier protein + Carbon dioxide (experimental data; R07762)
Malonyl-CoA+Acyl-CoA = 3-Oxoacyl-CoA+Coenzyme A+Carbon dioxide (experimental data; R09419)

## Pathways
Biosynthesis of unsaturated fatty acids (map01040); Fatty acid elongation (map00062)

## Associated metabolites
Malonyl-CoA; Coenzyme A; Palmityl-CoA; 3-Oxooctadecanoyl-CoA; Carbon dioxide

## Gene Ontology
Biological process: long-chain fatty acid biosynthetic process; fatty acid elongation, saturated fatty acid; fatty acid elongation, monounsaturated fatty acid; triglyceride biosynthetic process; long-chain fatty-acyl-CoA biosynthetic process
Cellular component: integral to endoplasmic reticulum membrane; endoplasmic reticulum membrane
Molecular function: fatty acid elongase activity

Protein: Elongation of very long chain fatty acids protein 6 (gene ELOVL6, UniProt Q9H5J4, HMDBP11729, locus 4q25); also called 3-keto acyl-CoA synthase ELOVL6, ELOVL fatty acid elongase 6, Fatty acid elongase 2, Fatty acyl-CoA elongase, Long-chain fatty-acyl elongase, Very-long-chain 3-oxoacyl-CoA synthase 6, ELOVL FA elongase 6, hELO2